# TWF1
Organism: Homo sapiens
Identifier: Q12792
Protein name: Twinfilin-1

Regulation collected from pathway and interaction resources:
hsa-miR-1-3p targets the mRNA of TWF1 [miRTarBase, miRecords; PMID 20571053, 15685193]
hsa-miR-30c targets the mRNA of TWF1 [miRTarBase; PMID 23224145]

Intercellular roles and location: intracellular, receptor